Organism: Homo sapiens
Source: CellTypist, cell subtype

Members (10):
COTL1, FCN1, FTL, HLA-DPB1, IGKC, LYZ, S100A9, SAT1, TRAC, TYROBP

Category: Monocytes